Ligand: Pcdhga5
Organism: Mus musculus

Receptors in cell-cell communication lists:
- Pcdhga5: listed by CellChatDB v2, ConnectomeDB2025; PCDH signalling; cell-cell contact; PMID 35253643, 32694982, 25171406